Candidate Homo sapiens genes, from OCR of the figure and alias matching: MTOR, ATG7, ATG5, ULK1, ATG13, ATG12

Caption: The non-coding RNAs and signaling pathways regulate autophagy and inhibit the EndMT in hepatocytes. Inhibiting PI3K/AKT/mTOR and ROS pathway could promote autophagy and inhibit the activation of HSCs, which could alleviate hepatic fibrosis.
Paper: The role of autophagy in hepatic fibrosis. Mei Sun, et al. Am J Transl Res. 2021;13(6):5747-5757. PMC8290830, F4
Pathway figure: Autophagy in hepatic fibrosis
